Uroporphyrin III (cpd01624) in ModelSEED biochemistry

formula C40H30N4O16, charge -8, mass 822.0; SMILES O=C([O-])CCC1=C(CC(=O)[O-])c2cc3[nH]c(cc4nc(cc5[nH]c(cc1n2)c(CC(=O)[O-])c5CCC(=O)[O-])C(CCC(=O)[O-])=C4CC(=O)[O-])c(CC(=O)[O-])c3CCC(=O)[O-]; InChIKey VZVFNUAIRVUCEW-UJJXFSCMSA-F

Synonyms: 3,8,13,17-tetrakis(carboxymethyl)-21H,23H-prophine-2,7,12,18...

KEGG C02469; MetaCyc UROPORPHYRIN_III; ChEBI 167479; BiGG upp3

Formed in:
- UroporphyrinogenIII + A <=> 6 H+ + Uroporphyrin III + AH2 (rxn06339)
- NADP + UroporphyrinogenIII <=> NADPH + 5 H+ + Uroporphyrin III (rxn35414)
- H2O [inside] + ATP [inside] + Uroporphyrin III [inside] => ADP [inside] + Phosphate [inside] + H+ [inside] + Uroporphyrin III [outside] (rxn56164)
Consumed in:
- 2 S-Adenosyl-L-methionine + 2 H+ + Uroporphyrin III <=> 2 S-Adenosyl-homocysteine + Sirohydrochlorin (rxn02776, EC 2.1.1.107)